# Sodium-dependent dopamine transporter (gene SLC6A3, UniProt P27922, BMDBP02688)

Organism: Bos taurus
Type: enzyme
General function: Involved in dopamine:sodium symporter activity
Specific function: Amine transporter. Terminates the action of dopamine by its high affinity sodium-dependent reuptake into presynaptic terminals.

## Associated metabolites
Dopamine